MNXR198029: 3-methylgallate 3,4-dioxygenase

Reaction: 4-carboxy-2-hydroxy-6-methoxy-6-oxohexa-2,4-dienoate (MNXM1371958) + H(+) (MNXM1) = 3-O-methylgallate (MNXM2329) + O2 (MNXM735438)
Mass and charge balanced.
Compounds:
- 4-carboxy-2-hydroxy-6-methoxy-6-oxohexa-2,4-dienoate (MNXM1371958; metacycM:CPD-13530), C8H6O7, charge -2, SMILES COC(=O)/C=C(/C=C(\O)C(=O)[O-])C(=O)[O-]
- H(+) (MNXM1; mnx:PROTON), H, charge 1, SMILES [H+]
- 3-O-methylgallate (MNXM2329; chebi:19950), C8H7O5, charge -1, SMILES COC1=CC(C(=O)[O-])=CC(O)=C1O
- O2 (MNXM735438; chebi:15379), O2, charge 0, SMILES O=O

The same reaction in each source database:
- MetaCyc RXN-10889 (3-methylgallate 3,4-dioxygenase): 3-O-methylgallate + dioxygen => H+ + 4-carboxy-2-hydroxy-6-methoxy-6-oxohexa-2,4-dienoate
